GPX4 (glutathione peroxidase 4)
Homo sapiens, CollecTRI2

Regulator class: candidate transcription cofactor
Content: signed links from curated resources and from text mining of abstracts (ExTRI2); counts in brackets are statements of an increase or a decrease

Activated targets (14):
- ABCA1 (ATP binding cassette subfamily A member 1): ExTRI2; PMID 37309064
- ABCG1 (ATP binding cassette subfamily G member 1): ExTRI2; PMID 37309064
- ATL1 (atlastin GTPase 1): ExTRI2; PMID 36432569, 34167028
- ATP2A3 (ATPase sarcoplasmic/endoplasmic reticulum Ca2+ transporting 3): ExTRI2 (2 up, 0 down); PMID 37878529
- BCL2 (BCL2 apoptosis regulator): ExTRI2; PMID 34280397, 33989616
- BDNF (brain derived neurotrophic factor): ExTRI2 (4 up, 0 down); PMID 36116735
- CD274 (CD274 molecule): ExTRI2; PMID 37649598, 35872956
- CIRBP (cold inducible RNA binding protein): ExTRI2; PMID 36061308
- EGR1 (early growth response 1): ExTRI2; PMID 33472669
- ERCC8 (ERCC excision repair 8, CSA ubiquitin ligase complex subunit): ExTRI2 (2 up, 0 down); PMID 10550628
- GSTM1 (glutathione S-transferase mu 1): ExTRI2; PMID 34586745
- PGP (phosphoglycolate phosphatase): ExTRI2; PMID 36125619
- TGFB1 (transforming growth factor beta 1): ExTRI2; PMID 37782985
- THBS1 (thrombospondin 1): ExTRI2; PMID 29515790

Repressed targets (35):
- ACSL4 (acyl-CoA synthetase long chain family member 4): ExTRI2 (0 up, 3 down); PMID 36432569, 34966478, 36756189, 30511023
- AIFM1 (apoptosis inducing factor mitochondria associated 1): ExTRI2; PMID 35339754
- ALOX12 (arachidonate 12-lipoxygenase, 12S type): ExTRI2 (0 up, 3 down); PMID 12958179, 12633862, 14576462
- ALOX15 (arachidonate 15-lipoxygenase): ExTRI2; PMID 20234819, 8617728
- ALOX5 (arachidonate 5-lipoxygenase): ExTRI2 (0 up, 2 down); PMID 9442035
- ANGPT1 (angiopoietin 1): ExTRI2; PMID 37802009
- BACE1 (beta-secretase 1): ExTRI2; PMID 18680556
- BAX (BCL2 associated X, apoptosis regulator): ExTRI2 (0 up, 2 down); PMID 34280397, 33989616, 34970773
- CASP3 (caspase 3): ExTRI2; PMID 34970773, 34280397
- CCL16 (C-C motif chemokine ligand 16): ExTRI2; PMID 38110879
- CDKN1A (cyclin dependent kinase inhibitor 1A): ExTRI2; PMID 12208374
- CRP (C-reactive protein): ExTRI2; PMID 29515790
- CXCL3 (C-X-C motif chemokine ligand 3): ExTRI2; PMID 35031697
- CXCL8 (C-X-C motif chemokine ligand 8): ExTRI2 (0 up, 2 down); PMID 22105228, 29515790
- DDX5 (DEAD-box helicase 5): ExTRI2; PMID 36756189
- ELK1 (ETS transcription factor ELK1): ExTRI2; PMID 35962333
- EMP2 (epithelial membrane protein 2): ExTRI2; PMID 37502927
- FXR1 (FMR1 autosomal homolog 1): ExTRI2; PMID 35294905
- GPX1 (glutathione peroxidase 1): ExTRI2; PMID 23364477, 9671054, 16246897, 34695782
- IL1B (interleukin 1 beta): ExTRI2 (0 up, 2 down); PMID 35031697, 35346830
- IL6 (interleukin 6): ExTRI2 (1 up, 3 down); PMID 15308634, 35031697
- MKI67 (marker of proliferation Ki-67): ExTRI2; PMID 36756189
- MMP1 (matrix metallopeptidase 1): ExTRI2 (1 up, 2 down); PMID 15308634
- MSR1 (macrophage scavenger receptor 1): ExTRI2; PMID 37309064
- MTOR (mechanistic target of rapamycin kinase): ExTRI2; PMID 20626525
- MUC5AC (mucin 5AC, oligomeric mucus/gel-forming): ExTRI2; PMID 37879430
- OLR1 (oxidized low density lipoprotein receptor 1): ExTRI2; PMID 37309064
- PROM2 (prominin 2): ExTRI2; PMID 31735663
- PTGS1 (prostaglandin-endoperoxide synthase 1): ExTRI2 (0 up, 2 down); PMID 12958179, 14576462
- PTGS2 (prostaglandin-endoperoxide synthase 2): ExTRI2 (4 up, 9 down); PMID 35486208, 15274299, 23364477, 36456115, 34966478, 36756189, 11010961, 17081103 and 2 more
- SLC7A11 (solute carrier family 7 member 11): ExTRI2 (1 up, 1 down); PMID 36815654, 32471991, 35403384, 30511023
- TNF (tumor necrosis factor): ExTRI2; PMID 35031697
- TXNRD1 (thioredoxin reductase 1): ExTRI2; PMID 23364477
- VCAM1 (vascular cell adhesion molecule 1): ExTRI2 (1 up, 2 down); PMID 14744625, 15998244
- VEGFA (vascular endothelial growth factor A): ExTRI2 (0 up, 3 down); PMID 22105228, 37802009, 24897344

Targets with no sign in the literature, given a positive sign by the database's default rules (19):
- AGRP (agouti related neuropeptide): ExTRI2; PMID 28627418
- CP (ceruloplasmin): ExTRI2; PMID 34695782
- GCLC (glutamate-cysteine ligase catalytic subunit): ExTRI2; PMID 36650315
- GGTLC4P (gamma-glutamyltransferase light chain 4 pseudogene): ExTRI2; PMID 33746607
- GPX3 (glutathione peroxidase 3): ExTRI2; PMID 16246897, 34695782
- KIF14 (kinesin family member 14): ExTRI2; PMID 35620733
- LATS2 (large tumor suppressor kinase 2): ExTRI2; PMID 35620733
- LOX (lysyl oxidase): ExTRI2; PMID 34970773
- MITD1 (microtubule interacting and trafficking domain containing 1): ExTRI2; PMID 38144919
- NQO1 (NAD(P)H quinone dehydrogenase 1): ExTRI2; PMID 36650315
- PDCD1 (programmed cell death 1): ExTRI2; PMID 35872956
- PRKCE (protein kinase C epsilon): ExTRI2; PMID 35620733
- PVALB (parvalbumin): ExTRI2; PMID 19890015
- SLC7A5 (solute carrier family 7 member 5): ExTRI2; PMID 30511023
- SMCP (sperm mitochondria associated cysteine rich protein): ExTRI2; PMID 16159880
- SOD1 (superoxide dismutase 1): ExTRI2; PMID 34280397, 34695782
- SOD2 (superoxide dismutase 2): ExTRI2; PMID 36650315
- STK11 (serine/threonine kinase 11): ExTRI2; PMID 21118512
- TM6SF1 (transmembrane 6 superfamily member 1): ExTRI2; PMID 35620733
